Glycolysis in Columba livia (Rock dove)

Class: Carbohydrate degradation

Sub-pathway: pyruvate from D-glyceraldehyde 3-phosphate
Step 1 of 5: Glyceraldehyde-3-phosphate dehydrogenase, gene GAPDH, UniProt O57479, EC 1.2.1.12, 2.6.99.-
  D-glyceraldehyde 3-phosphate + phosphate + NAD(+) <=> (2R)-3-phospho-glyceroyl phosphate + NADH + H(+) [RHEA:10300]
  S-nitroso-L-cysteinyl-[GAPDH] + L-cysteinyl-[protein] => L-cysteinyl-[GAPDH] + S-nitroso-L-cysteinyl-[protein] [RHEA:66684]
  Location: Cytoplasm, cytosol. Cytoplasm, cytoskeleton. Nucleus
